MNXR168352: reaction in the MetaNetX namespace

Reaction: a 1,2-diacyl-sn-glycerol (MNXM1108364) + 1D-myo-inositol 1-phosphate (MNXM1364687) + H(+) (MNXM1) = a 1,2-diacyl-sn-glycero-3-phospho-(1D-myo-inositol) (MNXM1364165) + H2O (WATER)
Mass and charge balanced.

The same reaction in each source database:
- Rhea 43484: a 1,2-diacyl-sn-glycero-3-phospho-(1D-myo-inositol) + H2O = 1D-myo-inositol 1-phosphate + a 1,2-diacyl-sn-glycerol + H(+)
